L-methionine biosynthesis via salvage pathway in Xanthomonas oryzae pv. oryzae (strain MAFF 311018)

Class: Amino-acid biosynthesis

Sub-pathway: L-methionine from S-methyl-5-thio-alpha-D-ribose 1-phosphate
Step 1 of 6: Methylthioribose-1-phosphate isomerase, gene mtnA (XOO2285), UniProt Q2P337, EC 5.3.1.23
  5-(methylsulfanyl)-alpha-D-ribose 1-phosphate = 5-(methylsulfanyl)-D-ribulose 1-phosphate [RHEA:19989]
  Function: Catalyzes the interconversion of methylthioribose-1-phosphate (MTR-1-P) into methylthioribulose-1-phosphate (MTRu-1-P).
  Evidence for the pathway: by sequence model
Step 2 of 6: Methylthioribulose-1-phosphate dehydratase, gene mtnB (XOO2008), UniProt Q2P3W4, EC 4.2.1.109
  5-(methylsulfanyl)-D-ribulose 1-phosphate = 5-methylsulfanyl-2,3-dioxopentyl phosphate + H2O [RHEA:15549]
  Cofactors: Zn(2+)
  Function: Catalyzes the dehydration of methylthioribulose-1-phosphate (MTRu-1-P) into 2,3-diketo-5-methylthiopentyl-1-phosphate (DK-MTP-1-P).
  Evidence for the pathway: by sequence model
Step 3 of 6: Enolase-phosphatase E1, gene mtnC (XOO2006), UniProt Q2P3W6, EC 3.1.3.77
  5-methylsulfanyl-2,3-dioxopentyl phosphate + H2O = 1,2-dihydroxy-5-(methylsulfanyl)pent-1-en-3-one + phosphate [RHEA:21700]
  Cofactors: Mg(2+)
  Evidence for the pathway: by sequence model
Step 4 of 6: Enolase-phosphatase E1, gene mtnC (XOO2006), UniProt Q2P3W6, EC 3.1.3.77
  5-methylsulfanyl-2,3-dioxopentyl phosphate + H2O = 1,2-dihydroxy-5-(methylsulfanyl)pent-1-en-3-one + phosphate [RHEA:21700]
  Cofactors: Mg(2+)
  Evidence for the pathway: by sequence model
Step 5 of 6: Acireductone dioxygenase, gene mtnD (XOO2007), UniProt Q2P3W5, EC 1.13.11.54, 1.13.11.53
  1,2-dihydroxy-5-(methylsulfanyl)pent-1-en-3-one + O2 = 3-(methylsulfanyl)propanoate + CO + formate + 2 H(+) [RHEA:14161]
  1,2-dihydroxy-5-(methylsulfanyl)pent-1-en-3-one + O2 = 4-methylsulfanyl-2-oxobutanoate + formate + 2 H(+) [RHEA:24504]
  Cofactors: Fe(2+), Ni(2+)
  Evidence for the pathway: by sequence model
